EC 2.5.1.31: ditrans,polycis-undecaprenyl-diphosphate synthase [(2E,6E)-farnesyl-diphosphate specific] (BRENDA) (part 3 of 7)
Reaction: (2E,6E)-farnesyl diphosphate + 8 isopentenyl diphosphate = 8 diphosphate + ditrans,octacis-undecaprenyl diphosphate
Variants in Escherichia coli: A143V (the C30 intermediate is formed to a greater extent and is longer lived in the process catalyzed by the A69L mutant) [Ko 2001]; A69L (the small side chain of Ala-69 is required for rapid elongation to the C55 product) [Ko 2001]; E73A (turnover-number is 12% of that of the wild-type enzyme, Km-value for farnesyl diphosphate is equal to that of the wild-type enzyme, the Km-value for isopentenyl diphosphate is 3.9fold higher than that of the wild-type enzyme) [Ko 2001]; E81A (turnover-number is 16% of that of the wild-type enzyme, Km-value for farnesyl diphosphate is equal to that of the wild-type enzyme, the Km-value for isopentenyl diphosphate is 21.5fold higher than that of the wild-type enzyme) [Ko 2001]; E81A (increases in the IPP Km values) [Ko 2001]; H103A (the product distributions formed by the use of the I62A, V105A, and H103A mutants are similar to those observed for wild-type UPPs) [Ko 2001]; I62A (the product distributions formed by the use of the I62A, V105A, and H103A mutants are similar to those observed for wild-type UPPs) [Ko 2001]; L137A (mutant enzyme produces C55-polyprenyl diphosphate, C60-polyprenyl diphosphate and C65-polyprenyl diphosphate in the ratio 55:41:4 in presence of Triton, compared to the wild-type enzyme which produces C55-polyprenyl diphosphate as the major product. In absence of Triton the mutant enzyme produces C70 and C75-polyprenyl diphosphate is the major products) [Ko 2001]; L137A (catalysis results in predominantly the formation of the C70 polymer rather than the C55 polymer) [Ko 2001]; N74A (turnover-number is less than 1% of that of the wild-type enzyme, Km-value for farnesyl diphosphate is equal to that of the wild-type enzyme, the Km-value for isopentenyl diphosphate is 2fold higher than that of the wild-type enzyme) [Ko 2001]; N74A (decrease in kcat values) [Ko 2001]; R77A (turnover-number is less than 1% of that of the wild-type enzyme, Km-value for farnesyl diphosphate is 4fold higher than that of the wild-type enzyme, the Km-value for isopentenyl diphosphate is 3.8fold higher than that of the wild-type enzyme) [Ko 2001]; R77A (decrease in kcat values) [Ko 2001]; S71A (turnover-number is 4.4% of that of the wild-type enzyme, Km-value for farnesyl diphosphate is 2.5fold higher than that of the wild-type enzyme, the Km-value for isopentenyl diphosphate is 32.4fold higher than that of the wild-type enzyme) [Ko 2001]; S71A (decrease in kcat values) [Ko 2001]; S71A (increases in the IPP Km values) [Ko 2001]
Variants in Escherichia coli: V105A (the product distributions formed by the use of the I62A, V105A, and H103A mutants are similar to those observed for wild-type UPPs) [Ko 2001]; W75A (turnover-number is 4.4% of that of the wild-type enzyme, Km-value for farnesyl diphosphate is 8fold higher than that of the wild-type enzyme, the Km-value for isopentenyl diphosphate is 11.2fold higher than that of the wild-type enzyme) [Ko 2001]; W75A (shows 8fold increase of the FPP Km value) [Ko 2001]; W149F (turnover-number is 68% of that of the wild-type enzyme, Km-value for farnesyl diphosphate is 1.75fold higher than that of the wild-type enzyme, Km-value for isopentenyl diphosphate is 4.9fold higher than that of the wild-type enzyme) [Chen 2002a]; W207F (turnover-number is 60% of that of the wild-type enzyme, Km-value for farnesyl diphosphate is 8.5fold higher than that of the wild-type enzyme, Km-value for isopentenyl diphosphate is 5.6fold higher than that of the wild-type enzyme) [Chen 2002a]; W221F (turnover-number is 140% of that of the wild-type enzyme, Km-value for farnesyl diphosphate is 1.3fold higher than that of the wild-type enzyme, Km-value for isopentenyl diphosphate is 3.4fold higher than that of the wild-type enzyme) [Chen 2002a]; W31F (turnover-number is 44% of that of the wild-type enzyme,Km-value for farnesyl diphosphate is 5fold higher than that of the wild-type enzyme, Km-value for isopentenyl diphosphate is 1.4fold higher than that of the wild-type enzyme) [Chen 2002a]; W75F (turnover-number is 44% of that of the wild-type enzyme, Km-value for farnesyl diphosphate is 4.5fold higher than that of the wild-type enzyme, Km-value for isopentenyl diphosphate is 6.3fold higher than that of the wild-type enzyme) [Chen 2002a]; W91F (turnover-number is equal to that of the wild-type enzyme, Km-value for farnesyl diphosphate is equal to that of the wild-type enzyme, Km-value for isopentenyl diphosphate is 1.8fold higher than that of the wild-type enzyme) [Chen 2002a]; D150A (turnover-number is 44% of the activity of the wild-type enzyme, Km value for farnesyl diphosphate is equal to that of the wild-type enzyme, Km-value for isopentenyl diphosphate is about 50fold higher than that of the wild-type enzyme) [Pan 2000b]; D150A (turnover-number is 44% of the activity of the wild-type enzyme, Km value for (2E,6E)-farnesyl diphosphate is equal to that of the wild-type enzyme, Km-value for isopentenyl diphosphate is about 50fold higher than that of the wild-type enzyme) [Pan 2000b]
Variants in Escherichia coli: D190A (no significant change) [Pan 2000b]; D218A (turnover-number is about 9% of the activity of the wild-type enzyme, Km value for farnesyl diphosphate is equal to that of the wild-type enzyme, Km-value for isopentenyl diphosphate is comparable to that of the wild-type enzyme) [Pan 2000b]; D223A (no significant change) [Pan 2000b]; D26A (turnover-number is less than 1% of that of the wild-type enzyme, Km value for farnesyl diphosphate is comparable to that of the wild-type enzyme, Km-value for isopentenyl diphosphate is 3.5fold higher than that of the wild-type enzyme) [Pan 2000b]; E198A (no significant change) [Pan 2000b]; E213A (turnover-number is less than 1% of the activity of the wild-type enzyme, Km value for farnesyl diphosphate is 1.75fold higher than that of the wild-type enzyme, Km-value for isopentenyl diphosphate is about 68.3fold higher than that of the wild-type enzyme) [Pan 2000b]; E73A (turnover-number is 12% of that of the wild-type enzyme, Km value for farnesyl diphosphate is equal to that of the wild-type enzyme, Km-value for isopentenyl diphosphate is about 4fold higher than that of the wild-type enzyme) [Pan 2000b]; F89A (site-directed mutagenesis, mutant shows highly increased Km for isopentenyl diphosphate with farnesyl diphosphate and slightly with geranylgeranyl diphosphate compared to the wild-type enzyme) [Chen 2005]; F89A (mutation increases (2E,6E)-farnesyl diphosphate and geranylgeranyl diphosphate Km values, indicating that these amino acids are important for substrate binding, but do not determine substrate specificity) [Chen 2005]; L85A (site-directed mutagenesis, mutant shows highly increased Km for isopentenyl diphosphate with farnesyl diphosphate and slightly with geranylgeranyl diphosphate compared to the wild-type enzyme) [Chen 2005]; L85A (mutation increases (2E,6E)-farnesyl diphosphate and geranylgeranyl diphosphate Km values, indicating that these amino acids are important for substrate binding, but do not determine substrate specificity) [Chen 2005]; L88A (site-directed mutagenesis, mutant shows highly increased Km for isopentenyl diphosphate with farnesyl diphosphate and slightly with geranylgeranyl diphosphate compared to the wild-type enzyme) [Chen 2005]; L88A (mutation increases (2E,6E)-farnesyl diphosphate and geranylgeranyl diphosphate Km values, indicating that these amino acids are important for substrate binding, but do not determine substrate specificity) [Chen 2005]; D26A (site-directed mutagenesis, reduced activity compared to the wild-type enzyme) [Chang 2003a]
Variants in Escherichia coli: E213A (site-directed mutagenesis, reduced activity compared to the wild-type enzyme) [Chang 2003a]; H199A (site-directed mutagenesis, activity is similar to the wild-type enzyme) [Chang 2003a]; H199A/E213A (site-directed mutagenesis, reduced activity compared to the wild-type enzyme) [Chang 2003a]; H43A (site-directed mutagenesis, reduced activity compared to the wild-type enzyme) [Chang 2003a]; D26A (site-directed mutagenesis, altered Mg2+ binding and about 1000fold reduced activity compared to the wild-type enzyme) [Guo 2005]; D26E (site-directed mutagenesis, altered Mg2+ binding and over 10000fold reduced activity compared to the wild-type enzyme) [Guo 2005]; D26K (site-directed mutagenesis, altered Mg2+ binding and about 10000fold reduced activity compared to the wild-type enzyme) [Guo 2005]; D26R (site-directed mutagenesis, altered Mg2+ binding and over 10000fold reduced activity compared to the wild-type enzyme) [Guo 2005]; C234A (kinetik data similar to wild-type. Crystallization data) [Kuo 2008]; DELTAS72 (loop-shortening mutant. Change of the length of the loop 72-83 impairs the ability of conformational change and causes remarkably lower activity of UPPs) [Chang 2003b]; DELTAS83 (loop-shortening mutant. Change of the length of the loop 72-83 impairs the ability of conformational change and causes remarkably lower activity of UPPs) [Chang 2003b]; DELTAV82S83 (loop-shortening mutant. Change of the length of the loop 72-83 impairs the ability of conformational change and causes remarkably lower activity of UPPs) [Chang 2003b]; loop-shortening mutants with deletion of V82 and S83 or S72 also adopt an open conformation with the loop stretched, although they show decreased intrinsic fluorescence with (2E,6E)-farnesyl diphosphate bound, similar to that seen in the wild-type enzyme [Chang 2003b]; S83(Ala)1 (mutant with amino acids inserted into the loop) [Chang 2003b]; S83(Ala)5 (mutant with amino acids inserted into the loop) [Chang 2003b]; D26A (site-directed mutagenesis) [Teng 2011]; S83A (site-directed mutagenesis) [Teng 2011]; D26A (the mutant shows altered Mg2+ binding compared to the wild-type enzyme) [Teng 2012]
Subunits in Escherichia coli: dimer (2 * 30000, SDS-PAGE) [Baba 1985]; dimer (alphabeta) [Chang 2003a]; dimer (the two subunits show similar structures) [Chang 2003b]; homodimer [Dodbele 2014, Czarny 2016, Grabinska 2016]
Molecular weight in Escherichia coli: 30000 Da (2 * 30000, SDS-PAGE) [Baba 1985]; 31000 Da (His-tag fusion protein) [Apfel 1999]
pH optimum in Escherichia coli: 7.5-9 [Fujisaki 1986]; 7.5 (assay at) [Pan 2000a, Chen 2002a, Chen 2005, Chang 2003a, Guo 2005, Kuo 2008, Chen 2002b, Apfel 1999, Teng 2011, Zhu 2015]; 8.3 (assay at) [Dodbele 2014]; 7.3 (assay at) [Farha 2015]
Temperature optimum in Escherichia coli: 30 °C (assay at) [Fujisaki 1986]; 25 °C (assay at) [Pan 2000a, Chen 2002a, Chen 2005, Chang 2003a, Guo 2005, Chen 2002b, Teng 2011]; 37 °C (assay at) [Dodbele 2014, Zhu 2015, Farha 2015]
Stability in Escherichia coli: inactivation by irradiation with UV light in presence of (E,E)-(2-diazo-3-trifluoropropionyloxy)geranyl diphosphate, (E,E)-farnesyl diphosphate protects, isopentenyl diphosphate and Mg2+ are required for inactivation in presence of the photolabile substrate [Baba 1985]
Storage in Escherichia coli: -20°C, activity in enzyme preparation is stable for several weeks [Fujisaki 1986]
Crystal structure in Escherichia coli: hanging-drop method [Ko 2001]; co-crystal structure of UPPS in complex with (2E,6E)-farnesyl diphosphate [Chen 2005]; purified His-tagged wild-type enzyme in complex with Mg2+, sulfates, and 2 molecules of Triton X-100, hanging drop vapour diffusion method, 0.002 ml protein solution containing 10 mg/ml protein, 2% Triton X-100, 5 mM MgCl2, and 0.66 mM farnesyl diphosphate, is mixed with equal volume of mother liquid containing 0.01 M CoCl2, 0.1 M MES, pH 6.5, and 1.8 M ammonium sulfate, equilibration against 0.2 ml mother liquid at 25°C, 10 days, X-ray diffraction structure determination and analysis at 1.73 A resolution, modeling [Chang 2003a]; purified recombinant wild-type and mutant D26A enzymes in complex with Mg2+, isopentenyl diphosphate and substrate analogue farnesyl thiodiphosphate, protein solution containing 10 mg/ml protein in 25 mM Tris-HCl, pH 7.5, 150 mM NaCl, and 0.03% Triton X-100, is mixed with dried MgCl2 and isopentenyl diphosphate powder, hanging drop vapour diffusion method, 0.002 ml of the final protein solution with equal volume of mother liquor containing 20% ethylene glycol, 2-5% PEG 35000, equilibration against 0.5 ml mother liquor at room temperature, 2 days, soaking in cryoprotectant containing 2.5 mM MgCl2, 2.5 mM isopentenyl diphosphate, 30% ethylene glycol, and 5% PEG 35000 for 1 day, X-ray diffraction strcture determination and analysis at 1.9-2.2 A resolution, molecular modeling [Guo 2005]; hanging drop set-up [Chang 2004]; purified His-tagged wild-type enzyme, hanging drop vapour diffusion method, high concentration of sulfate or phosphate in the mother liquid to prevent binding of Triton X-100 or substrates during crystallization, 0.002 ml mother liquid containing 25% ethylene glycol, pH 7.5, mixed with 0.002 ml protein solution containing 10 mg/ml protein, 1 mM peptide, 0.05% Triton X-100, and 0.5 mM MgCl2, equilibration against 0.2 ml mother liquid at 25°C, 5 days, crystals are then soaked in mother liquid containing 0.23 mM farnesyl diphosphate, X-ray diffraction structure determination and analysis at 2.4 A resolution, modeling [Chang 2004]; in complex with farnesyl diphosphate. Virtual screening of inhibitors from a library of 58,635 compounds, modelling of inhibitors N,N'-bis(6-chloro-1,3-benzothiazol-2-yl)methanedisulfonamide and 3-[5-(5,6-dihydrobenzimidazo[1,2-c]quinazolin-6-yl)-2,5-dihydrofuran-2-yl]benzenesulfonamide into structure [Kuo 2008]; using the hanging drop setup [Chang 2003b]
Crystal structure in Escherichia coli: purified recombinant His-tagged enzyme in complex with inhibitor clomiphene, sitting drop vapor diffusion in the presence or absence of 1 mM clomiphene using a reservoir solution of 100 mM MES, pH 6.5, 0.16 M calcium acetate, 20% PEG 8000, 20% glycerol (+ clomiphene) or 0.1 M lithium sulfate, 0.1 M ADA 6.5, 12% w/v PEG 4000, 20% glycerol (-clomiphene), X-ray diffraction structure determination and analysis at 2.15 A resolution, molecular replacement using structure PDB ID 1X06 as a search model [Farha 2015]
Cloning in Escherichia coli: expression in Escherichia coli [Shimizu 1998, Kuo 2008]; expression of mutant enzmyes W31F, W75F, W91F, W149F, W207F, and W221F as His-tag fusion proteins using Escherichia coli BL21 as host cells [Chen 2002a]; overexpression of His-tagged wild-type and mutant enzymes in strain BL21(DE3) [Chen 2005]; overexpression of His-tagged wild-type and mutant enzymes [Chang 2003a]; expressed in Escherichia coli [Kuo 2008]; gene uppS, expression of GFP-tagged UPPS in CHO cell endoplasmic reticulum, expression in Saccharomyces cerevisiae microsomes, ability of the Escherichia coli undecaprenyl pyrophosphate synthase to complement the loss of the yeast cis isoprenyltransferase in the rer2DELTA mutant [Rush 2010]; gene upps, recombinant expression of His-tagged enzyme in Escherichia coli strain C41 [Dodbele 2014]; gene uppS, recombinant N-terminally His-tagged enzyme expression in Escherichia coli strain BL21(DE3) [Farha 2015]
Purification in Escherichia coli: partial [Fujisaki 1986]; His-tagged UPPs [Pan 2000a]; recombinant HIs-tagged wild-type and mutant enzymes [Chang 2003a]; gel chromatography [Apfel 1999]; recombinant His-tagged enzyme from Escherichia coli strain C41 by nickel affinity chromatography, dialysis, and gel filtration [Dodbele 2014]; recombinant His-tagged enzyme from Escherichia coli strain BL21(DE3) by nickel affinity chromatography, dialysis, and gel filtration [Farha 2015]
Application in Escherichia coli: pharmacology (target for the development of antibacterials) [Jukic 2016]
Names used in Escherichia coli: undecaprenyl pyrophosphate synthetase [Fujisaki 1986, Apfel 1999]; UPP synthetase [Fujisaki 1986, Apfel 1999]; undecaprenyl pyrophosphate synthase [Pan 2000a, Chen 2002a, Pan 2000b, Chen 2005, Chang 2003a, Guo 2005, Chang 2004, Guo 2007, Kuo 2008, Chang 2003b, Chen 2002b, Teng 2011, Rush 2010, Dodbele 2014, Jukic 2016]; UPPs [Pan 2000a, Ko 2001, Chen 2002a, Pan 2000b, Chen 2005, Chang 2003a, Guo 2005, Chang 2004, Kuo 2008, Chang 2003b, Chen 2002b, Teng 2011, Teng 2012, Rush 2010, Dodbele 2014, Zhu 2015, Farha 2015, Czarny 2016, Jukic 2016, Grabinska 2016]; undecaprenyl-pyrophosphate synthase [Ko 2001]; cis-type undecaprenyl pyrophosphate synthase [Chen 2005]; cis-type enzyme [Chen 2005, Chang 2004]; undecaprenyl diphosphate synthase [Takahashi 2006, Teng 2012, Zhu 2015, Czarny 2016, Grabinska 2016]; UPP synthase [Takahashi 2006]; di-trans,poly-cis-decaprenylcistransferase [Apfel 1999]

Protein in Micrococcus luteus: studied in [Allen 1985, Baba 1980]; B-P 26 [Koyama 1988, Fujikura 2008]; uppS (O82827) (B-P 26) [Fujikura 2000, Shimizu 1998, Kharel 2001, Fujihashi 1999]; uppS (O82827) (B-P 26; uppS (O82827): B-P 26) [Fujihashi 2001, Fujikura 2003]; uppS (O82827) (uppS (O82827): B-P 26) [Khare 2003]; uppS (O82827) [Takahashi 2006, Kharel 2006]; gene uppS [Teng 2012]
Reaction and mechanism in Micrococcus luteus: (2E,6E)-farnesyl diphosphate + 8 isopentenyl diphosphate = 8 diphosphate + ditrans,octacis-undecaprenyl diphosphate (catalytic mechanism, overview) [Teng 2012]
Natural substrates and products in Micrococcus luteus: involved in the biosynthesis of long-chain polyprenyl diphosphate required as a carbohydrate carrier in the biosynthesis of a variety of bacterial cell envelope components [Allen 1985]; (2E,6E)-farnesyl diphosphate + 8 isopentenyl diphosphate -> 8 diphosphate + ditrans,octacis-undecaprenyl diphosphate (catalyzes the cis-prenyl chain elongation onto trans,trans-farnesyl diphosphate (FPP) to produce undecaprenyl diphosphate (UPP). The product undecaprenyl diphosphate is indispensable for the biosynthesis of bacterial cell walls) [Fujihashi 2001]; the product undecaprenyl diphosphate is indispensable for the biosynthesis of bacterial cell walls [Fujihashi 2001]; catalyzes the sequential cis-condensation of isopentenyl diphosphate onto (2E,6E)-farnesyl diphosphate [Fujikura 2003]; (2E,6E)-farnesyl diphosphate + 8 isopentenyl diphosphate -> 8 diphosphate + ditrans,octacis-undecaprenyl diphosphate (catalyzes the sequential condensation of eight molecules of isopentenyl diphosphate (IPP) in the cis-configuration into farnesyl diphosphate (FPP) to produce undecaprenyl diphosphate (UPP), which is indispensable for the biosynthesis of the bacterial cell wall) [Khare 2003]; farnesyl diphosphate + isopentenyl diphosphate -> diphosphate + di-trans-poly-cis-undecaprenyl diphosphate (sequential condensation of 8 molecules of isopentenyl diphosphate in the cis-configuration into farnesyl diphosphate to produce undecaprenyl diphosphate, indispensable for the biosynthesis of bacterial cell wall) [Khare 2003]; (2E,6E)-farnesyl diphosphate + 8 isopentenyl diphosphate -> 8 diphosphate + ditrans,octacis-undecaprenyl diphosphate [Teng 2012]
Substrates and products in Micrococcus luteus: (2E,6E)-farnesyl diphosphate + 8 isopentenyl diphosphate -> 8 diphosphate + ditrans,octacis-undecaprenyl diphosphate [Allen 1985, Koyama 1988, Baba 1980, Fujikura 2000, Shimizu 1998, Fujihashi 2001, Kharel 2001, Fujikura 2003, Khare 2003, Fujikura 2008]; isopentenyl diphosphate + farnesyl diphosphate -> C55-polyprenyl diphosphate + C50-polyprenyl diphosphate + diphosphate (trans,trans-farnesyl diphosphate) [Allen 1985, Baba 1980, Fujihashi 2001]; isopentenyl diphosphate + geranyl diphosphate -> C55-polyprenyl diphosphate + C50-polyprenyl diphosphate + diphosphate [Allen 1985, Baba 1980]; isopentenyl diphosphate + geranylgeranyl diphosphate -> C55-polyprenyl diphosphate + C50-polyprenyl diphosphate + diphosphate [Allen 1985, Fujikura 2000, Takahashi 2006]; isopentenyl diphosphate + neryl diphosphate -> C55-polyprenyl diphosphate + C50-polyprenyl diphosphate + diphosphate [Allen 1985, Baba 1980]; isopentenyl diphosphate + farnesyl diphosphate -> C55-polyprenyl diphosphate + C50-polyprenyl diphosphate + diphosphate [Koyama 1988, Fujikura 2000, Shimizu 1998, Takahashi 2006, Kharel 2006]; isopentenyl diphosphate + DELTA3-isopentenyl diphosphate -> ? [Baba 1980]; isopentenyl diphosphate + farnesyl diphosphate -> C55-polyprenyl diphosphate + C50-polyprenyl diphosphate + diphosphate (cis,trans-farnesyl diphosphate) [Baba 1980]; isopentenyl diphosphate + geranylgeranyl diphosphate -> C55-polyprenyl diphosphate + C50-polyprenyl diphosphate + diphosphate (trans,trans,trans-geranylgeranyl diphosphate and cis,trans,trans-geranylgeranyl diphosphate) [Baba 1980]; reactivities of the allylic substrates increase with chain length: C10, C15, C20. Each new isoprene unit added has a cis-configuration [Baba 1980]; (2Z,6E,10E)-geranylgeranyl diphosphate + isopentenyl diphosphate -> ? [Fujikura 2000, Kharel 2001, Fujikura 2003, Fujikura 2008]; isopentenyl diphosphate + farnesyl diphosphate -> C55-polyprenyl diphosphate + C50-polyprenyl diphosphate + diphosphate ((Z,E,E)-farnesyl diphosphate; product: E193Q, R197S, E201Q, R203S, D221A, and D226A show product distribution pattern similar to that of the wild-type enzyme, which produces C55 prenyl diphosphate as its major product as well as minor amounts of some intermediates having shorter prenyl chains and C60 product. The major products of the mutant enzymes S74A and E216Q contain C35 and C50 prenyl chain length. Mutant enzyme F73A produces a mixture of C30 and C35 products) [Kharel 2001]
Substrates and products in Micrococcus luteus: isopentenyl diphosphate + geranylgeranyl diphosphate -> C55-polyprenyl diphosphate + C50-polyprenyl diphosphate + diphosphate ((Z,E,E)-geranylgeranyl diphosphate) [Kharel 2001, Fujikura 2003]; (2E,6E,10E)-geranylgeranyl diphosphate + isopentenyl diphosphate -> ? [Fujikura 2003]; isopentenyl diphosphate + farnesyl diphosphate -> C55-polyprenyl diphosphate + C50-polyprenyl diphosphate + diphosphate ((E,E)-farnesyl diphosphate) [Fujikura 2003]; di-trans-poly-cis-decaprenyl diphosphate + isopentenyl diphosphate -> diphosphate + di-trans-poly-cis-undecaprenyl diphosphate (di-trans-poly-cis-decaprenyl diphosphate is farnesyl diphosphate, isopentenyl diphosphate binding mode determination) [Khare 2003]; artificial substrate analogs, 3-desmethyl farnesyl diphosphate and 3-desmethyl Z-geranylgeranyl diphosphate are not used as substrates. The methyl group at the 3-position of the allylic substrate is important in the undecaprenyl diphosphate synthase reaction. The binding sites for the natural substrate farnesyl diphosphate and those for the intermediate allylic diphosphate, which contains the cis-prenyl unit, are different during the cis-prenyl chain elongation reaction [Fujikura 2008]; artificial substrate analogs, 3-desmethyl farnesyl diphosphate and 3-desmethyl (2Z,6E,10E)-geranylgeranyl diphosphate are not used as substrates. The methyl group at the 3-position of the allylic substrate is important in the undecaprenyl diphosphate synthase reaction. The binding sites for the natural substrate farnesyl diphosphate and those for the intermediate allylic diphosphate, which contains the cis-prenyl unit, are different during the cis-prenyl chain elongation reaction [Fujikura 2008]
Metals and ions in Micrococcus luteus: Co2+ (divalent cation required) [Allen 1985]; Co2+ (enzyme is optimally stimulated by 0.1 mM Mg2+, 0.05 mM Mn2+ or 0.2 mM Co2+) [Allen 1985, Baba 1980]; Mg2+ (divalent cation required) [Allen 1985]; Mg2+ (enzyme is optimally stimulated by 0.1 mM Mg2+, 0.05 mM Mn2+ or 0.2 mM Co2+) [Allen 1985]; Mn2+ (enzyme is optimally stimulated by 0.1 mM Mg2+, 0.05 mM Mn2+ or 0.2 mM Co2+) [Allen 1985, Baba 1980]; Zn2+ [Allen 1985]; Mg2+ (maximal stimulation at 0.1 mM) [Baba 1980]; Ca2+ (weak stimulation) [Kharel 2001]; Co2+ (weak stimulation) [Kharel 2001]; Mg2+ (divalent metal ion required, Mg2+ is most effective, optimal concentration is 240 nM) [Kharel 2001]; Mn2+ (weak stimulation) [Kharel 2001]; Zn2+ (optimal concentration for activation is about 240 nM) [Kharel 2001]; Mg2+ [Khare 2003]; Mg2+ (required, structures of Mg2+ binding of wild-type and mutant UPPS, overview) [Teng 2012]
Activators (+) in Micrococcus luteus: cardiolipin (weak stimulation) [Allen 1985]; deoxycholate (weak stimulation) [Allen 1985]; lecithin (from egg, stimulates) [Allen 1985, Baba 1980]; Triton X-100 (stimulates) [Allen 1985, Baba 1980]; cardiolipin (marked effect in activating lipid-depleted enzyme) [Koyama 1988]; lysophosphatidylglycerol (weak effect in activating lipid-depleted enzyme) [Koyama 1988]; phosphatidylglycerol (marked effect in activating lipid-depleted enzyme) [Koyama 1988]; Triton X-100 (marked decrease of activity when a small amount of detergent is added, activity gradually increases as further detergent is added, being fully restored when the concentration reaches 2%) [Koyama 1988]; cardiolipin (poor activator) [Baba 1980]; deoxycholate (poor activator) [Baba 1980]; lecithin (14fold stimulation at 2 mM) [Baba 1980]; enzyme is inactive in absence of added effectors [Baba 1980]; Phospholipid (phospholipid extract from Micrococcus luteus stimulates) [Baba 1980]; Triton X-100 [Takahashi 2006]
Inhibitors (-) in Micrococcus luteus: Triton X-100 (marked decrease of activity when a small amount of detergent is added, activity gradually increases as further detergent is added, being fully restored when the concentration reaches 2%) [Koyama 1988]; EDTA [Kharel 2001]; SO42- (competitive inhibitor with respect to (2E,6E)-farnesyl diphosphate; competitive inhibitor with respect to farnesyl diphosphate) [Fujikura 2003]; 3-desmethyl (2Z,6E,10E)-geranylgeranyl diphosphate (mixed inhibition with farnesyl diphosphate, competitive inhibition with reaction intermediate (2Z,6E,10E)-geranylgeranyl diphosphate) [Fujikura 2008]; 3-desmethyl farnesyl diphosphate (competitive with farnesyl diphosphate, mixed inhibition with reaction intermediate (2Z,6E,10E)-geranylgeranyl diphosphate; competitive with farnesyl diphosphate, mixed inhibition with reaction intermediate (Z,E,E)-geranylgeranyl diphosphate) [Fujikura 2008]; 3-desmethyl Z-geranylgeranyl diphosphate (mixed inhibition with farnesyl diphosphate, competitive inhibition with reaction intermediate (Z,E,E)-geranylgeranyl diphosphate) [Fujikura 2008]; tetramic acid (the crystal structure is used for modelling with bound inhibitor tetramic acid) [Teng 2012]
Ki in Micrococcus luteus: 17 mM for SO42- [Fujikura 2003]; 0.017 mM for 3-desmethyl Z-geranylgeranyl diphosphate (substrate farnesyl diphosphate, pH 7.5, 37°C) [Fujikura 2008]; 0.017 mM for 3-desmethyl (2Z,6E,10E)-geranylgeranyl diphosphate (substrate farnesyl diphosphate, pH 7.5, 37°C) [Fujikura 2008]; 0.028 mM for 3-desmethyl Z-geranylgeranyl diphosphate (substrate (Z,E,E)-geranylgeranyl diphosphate, pH 7.5, 37°C) [Fujikura 2008]; 0.028 mM for 3-desmethyl (2Z,6E,10E)-geranylgeranyl diphosphate (substrate (Z,E,E)-geranylgeranyl diphosphate, pH 7.5, 37°C) [Fujikura 2008]; 0.045 mM for 3-desmethyl farnesyl diphosphate (substrate farnesyl diphosphate, pH 7.5, 37°C) [Fujikura 2008]; 2.8 mM for 3-desmethyl farnesyl diphosphate (substrate (Z,E,E)-geranylgeranyl diphosphate, pH 7.5, 37°C) [Fujikura 2008]; 2.8 mM for 3-desmethyl farnesyl diphosphate (substrate (2Z,6E,10E)-geranylgeranyl diphosphate, pH 7.5, 37°C) [Fujikura 2008]

References:
[Allen 1985] Allen, C.M. Purification and characterization of undecaprenylpyrophosphate synthetase (1985), Methods Enzymol., 110, 281-299.
[Koyama 1988] Koyama, T.; Yoshida, I.; Ogura, K. Undecaprenyl diphosphate synthase from Micrococcus luteus B-P 26: essential factors for the enzymatic activity (1988), J. Biochem., 103, 867-871.
[Baba 1985] Baba, T.; Muth, J.; Allen, C.M. Photoaffinity labeling of undecaprenyl pyrophosphate synthetase with a farnesyl pyrophosphate analogue (1985), J. Biol. Chem., 260, 10467-10473.
[Baba 1980] Baba, T.; Allen, C.M. Prenyl transferases from Micrococcus luteus: characterization of undecaprenyl pyrophosphate synthetase (1980), Arch. Biochem. Biophys., 200, 474-484.
[Fujisaki 1986] Fujisaki, S.; Nishino, T.; Katasuki, H. Isoprenoid synthesis in Escherichia coli. Separation and partial purification of four enzymes involved in the synthesis (1986), J. Biochem., 99, 1327-1337.
[Pan 2000a] Pan, J.J.; Chiou, S.T.; Liang, P.H. Product distribution and pre-steady-state kinetic analysis of Escherichia coli undecaprenyl pyrophosphate synthase reaction (2000), Biochemistry, 39, 10936-10942.
[Fujikura 2000] Fujikura, K.; Zhang, Y.W.; Yoshizaki, H.; Nishino, T.; Koyama, T. Significance of Asn-77 and Trp-78 in the catalytic function of undecaprenyl diphosphate synthase of Micrococcus luteus B-P 26 (2000), J. Biochem., 128, 917-922.
[Shimizu 1998] Shimizu, N.; Koyama, T.; Ogura, K. Molecular cloning, expression, and purification of undecaprenyl diphosphate synthase. No sequence similarity between E- and Z-prenyl diphosphate synthases (1998), J. Biol. Chem., 273, 19476-19481.
[Fujihashi 2001] Fujihashi, M.; Zhang, Y.W.; Higuchi, Y.; Li, X.Y.; Koyama, T.; Miki, K. Crystal structure of cis-prenyl chain elongating enzyme, undecaprenyl diphosphate synthase (2001), Proc. Natl. Acad. Sci. USA, 98, 4337-4342.
[Kharel 2001] Kharel, Y.; Zhang, Y.W.; Fujihashi, M.; Miki, K.; Koyama, T. Identification of significant residues for homoallylic substrate binding of Micrococcus luteus B-P 26 undecaprenyl diphosphate synthase (2001), J. Biol. Chem., 276, 28459-28464.
[Fujikura 2003] Fujikura, K.; Zhang, Y.W.; Fujihashi, M.; Miki, K.; Koyama, T. Mutational analysis of allylic substrate binding site of Micrococcus luteus B-P 26 undecaprenyl diphosphate synthase (2003), Biochemistry, 42, 4035-4041.
[Ko 2001] Ko, T.P.; Chen, Y.K.; Robinson, H.; Tsai, P.C.; Gao, Y.G.; Chen, A.P.C.; Wang, A.H.J.; Liang, P.H. Mechanism of product chain length determination and the role of a flexible loop in Escherichia coli undecaprenyl-pyrophosphate synthase catalysis (2001), J. Biol. Chem., 276, 47474-47482.
[Chen 2002a] Chen, Y.H.; Chen, A.P.C.; Chen, C.T.; Wang, A.H.J.; Liang, P.H. Probing the conformational change of Escherichia coli undecaprenyl pyrophosphate synthase during catalysis using an inhibitor and tryptophan mutants (2002), J. Biol. Chem., 277, 7369-7376.
[Pan 2000b] Pan, J.J.; Yang, L.W.; Liang, P.H. Effect of site-directed mutagenesis of the conserved aspartate and glutamate on E. coli undecaprenyl pyrophosphate synthase catalysis (2000), Biochemistry, 39, 13856-13861.
[Chen 2005] Chen, A.P.; Chang, S.Y.; Lin, Y.C.; Sun, Y.S.; Chen, C.T.; Wang, A.H.; Liang, P.H. Substrate and product specificities of cis-type undecaprenyl pyrophosphate synthase (2005), Biochem. J., 386, 169-176.
[Khare 2003] Khare, Y.; Zhang, Y.W.; Fujihashi, M.; Miki, K.; Koyama, T. Significance of highly conserved aromatic residues in Micrococcus luteus B-P 26 undecaprenyl diphosphate synthase (2003), J. Biochem., 134, 819-826.
[Chang 2003a] Chang, S.Y.; Ko, T.P.; Liang, P.H.; Wang, A.H. Catalytic mechanism revealed by the crystal structure of undecaprenyl pyrophosphate synthase in complex with sulfate, magnesium, and triton (2003), J. Biol. Chem., 278, 29298-29307.
[Guo 2005] Guo, R.T.; Ko, T.P.; Chen, A.P.; Kuo, C.J.; Wang, A.H.; Liang, P.H. Crystal structures of undecaprenyl pyrophosphate synthase in complex with magnesium, isopentenyl pyrophosphate, and farnesyl thiopyrophosphate: roles of the metal ion and conserved residues in catalysis (2005), J. Biol. Chem., 280, 20762-20774.
[Chang 2004] Chang, S.Y.; Ko, T.P.; Chen, A.P.; Wang, A.H.; Liang, P.H. Substrate binding mode and reaction mechanism of undecaprenyl pyrophosphate synthase deduced from crystallographic studies (2004), Protein Sci., 13, 971-978.
[Takahashi 2006] Takahashi, S.; Koyama, T. Structure and function of cis-prenyl chain elongating enzymes (2006), Chem. Rec., 6, 194-205.
[Kharel 2006] Kharel, Y.; Takahashi, S.; Yamashita, S.; Koyama, T. Manipulation of prenyl chain length determination mechanism of cis-prenyltransferases (2006), FEBS J., 273, 647-657.
[Guo 2007] Guo, R.T.; Cao, R.; Liang, P.H.; Ko, T.P.; Chang, T.H.; Hudock, M.P.; Jeng, W.Y.; Chen, C.K.; Zhang, Y.; Song, Y.; Kuo, C.J.; Yin, F.; Oldfield, E.; Wang, A.H. Bisphosphonates target multiple sites in both cis- and trans-prenyltransferases (2007), Proc. Natl. Acad. Sci. USA, 104, 10022-10027.
[Fujikura 2008] Fujikura, K.; Maki, Y.; Ohya, N.; Satoh, M.; Koyama, T. Kinetic studies of Micrococcus luteus B-P 26 undecaprenyl diphosphate synthase reaction using 3-desmethyl allylic substrate analogs (2008), Biosci. Biotechnol. Biochem., 72, 851-855.
[Kuo 2008] Kuo, C.; Guo, R.; Lu, I.; Liu, H.; Wu, S.; Ko, T.; Wang, A.H.; Liang, P. Structure-based inhibitors exhibit differential activities against Helicobacter pylori and Escherichia coli undecaprenyl pyrophosphate synthases (2008), J. Biomed. Biotechnol., 2008, 841312.
[Fujihashi 1999] Fujihashi, M.; Shimizu, N.; Zhang, Y.W.; Koyama, T.; Miki, K. Crystallization and preliminary X-ray diffraction studies of undecaprenyl diphosphate synthase from Micrococcus luteus B-P 26 (1999), Acta Crystallogr. Sect. D, 55, 1606-1607.
[Chang 2003b] Chang, S.Y.; Chen, Y.K.; Wang, A.H.; Liang, P.H. Identification of the active conformation and the importance of length of the flexible loop 72-83 in regulating the conformational change of undecaprenyl pyrophosphate synthase (2003), Biochemistry, 42, 14452-14459.
[Chen 2002b] Chen, A.P.; Chen, Y.H.; Liu, H.P.; Li, Y.C.; Chen, C.T.; Liang, P.H. Synthesis and application of a fluorescent substrate analogue to study ligand interactions for undecaprenyl pyrophosphate synthase (2002), J. Am. Chem. Soc., 124, 15217-15224.
[Apfel 1999] Apfel, C.M.; Takacs, B.; Fountoulakis, M.; Stieger, M.; Keck, W. Use of genomics to identify bacterial undecaprenyl pyrophosphate synthetase: cloning, expression, and characterization of the essential uppS gene (1999), J. Bacteriol., 181, 483-492.
[Teng 2011] Teng, K.H.; Chen, A.P.; Kuo, C.J.; Li, Y.C.; Liu, H.G.; Chen, C.T.; Liang, P.H. Fluorescent substrate analog for monitoring chain elongation by undecaprenyl pyrophosphate synthase in real time (2011), Anal. Biochem., 417, 136-141.
[Teng 2012] Teng, K.; Liang, P. Structures, mechanisms and inhibitors of undecaprenyl diphosphate synthase: A cis-prenyltransferase for bacterial peptidoglycan biosynthesis (2012), Bioorg. Chem., 43, 51-57.
[Rush 2010] Rush, J.; Matveev, S.; Guan, Z.; Raetz, C.; Waechter, C. Expression of functional bacterial undecaprenyl pyrophosphate synthase in the yeast rer2DELTA mutant and CHO cells (2010), Glycobiology, 20, 1585-1593.
[Dodbele 2014] Dodbele, S.; Martinez, C.D.; Troutman, J.M. Species differences in alternative substrate utilization by the antibacterial target undecaprenyl pyrophosphate synthase (2014), Biochemistry, 53, 5042-5050.
[Zhu 2015] Zhu, W.; Wang, Y.; Li, K.; Gao, J.; Huang, C.H.; Chen, C.C.; Ko, T.P.; Zhang, Y.; Guo, R.T.; Oldfield, E. Antibacterial drug leads: DNA and enzyme multitargeting (2015), J. Med. Chem., 58, 1215-1227.
[Farha 2015] Farha, M.A.; Czarny, T.L.; Myers, C.L.; Worrall, L.J.; French, S.; Conrady, D.G.; Wang, Y.; Oldfield, E.; Strynadka, N.C.; Brown, E.D. Antagonism screen for inhibitors of bacterial cell wall biogenesis uncovers an inhibitor of undecaprenyl diphosphate synthase (2015), Proc. Natl. Acad. Sci. USA, 112, 11048-11053.
[Czarny 2016] Czarny, T.L.; Brown, E.D. A small-molecule screening platform for the discovery of inhibitors of undecaprenyl diphosphate synthase (2016), ACS Infect. Dis., 2, 489-499 .
[Jukic 2016] Jukic, M.; Rozman, K.; Gobec, S. Recent advances in the development of undecaprenyl pyrophosphate synthase inhibitors as potential antibacterials (2016), Curr. Med. Chem., 23, 464-482 .
[Grabinska 2016] Grabinska, K.A.; Park, E.J.; Sessa, W.C. cis-Prenyltransferase new insights into protein glycosylation, rubber synthesis, and human diseases (2016), J. Biol. Chem., 291, 18582-18590 .